Organism: Pseudomonas aeruginosa PAO1
Location: Unknown
Specific function: catalytic activity

Gene Ontology:
Function: catalytic activity

Protein: hypothetical protein (PA1906)